Equation: (3R)-3-hydroxy-16-methoxy-2,3-dihydrotabersonine + S-adenosyl-L-methionine = deacetoxyvindoline + S-adenosyl-L-homocysteine + H(+)
Left side:
- (3R)-3-hydroxy-16-methoxy-2,3-dihydrotabersonine [3-hydroxy-16-methoxy-2,3-dihydrotabersoninium]: CHEBI:58485; formula C22H29N2O4, charge 1; SMILES CC[C@]12C=CC[NH+]3CC[C@@]4(c5ccc(OC)cc5N[C@H]4[C@@](O)(C(=O)OC)C1)[C@@H]32
- S-adenosyl-L-methionine [S-adenosyl-L-methionine zwitterion]: CHEBI:59789; formula C15H23N6O5S, charge 1; SMILES C[S+](CC[C@H]([NH3+])C(=O)[O-])C[C@H]1O[C@@H](n2cnc3c(N)ncnc32)[C@H](O)[C@@H]1O
Right side:
- deacetoxyvindoline [deacetoxyvindolinium(1+)]: CHEBI:57965; formula C23H31N2O4, charge 1; SMILES CC[C@]12C=CC[NH+]3CC[C@@]4(c5ccc(OC)cc5N(C)[C@H]4[C@@](O)(C(=O)OC)C1)[C@@H]32
- S-adenosyl-L-homocysteine [S-adenosyl-L-homocysteine zwitterion]: CHEBI:57856; formula C14H20N6O5S, charge 0; SMILES Nc1ncnc2c1ncn2[C@@H]1O[C@H](CSCC[C@H]([NH3+])C(=O)[O-])[C@@H](O)[C@H]1O
- H(+) [hydron]: CHEBI:15378; formula H, charge 1; SMILES [H+]
Reaction SMILES (left to right): CC[C@]12C=CC[NH+]3CC[C@@]4(C5=C(C=C(OC)C=C5)N[C@H]4[C@@](O)(C(=O)OC)C1)[C@@H]32.C[S+](CC[C@H]([NH3+])C(=O)[O-])C[C@H]1O[C@@H](N2C=NC3=C2N=CN=C3N)[C@H](O)[C@@H]1O>>[H][C@@]12N(C)C3=C(C=CC(OC)=C3)[C@@]13CC[NH+]1CC=C[C@@](CC)(C[C@]2(O)C(=O)OC)[C@]13[H].NC1=NC=NC2=C1N=CN2[C@@H]1O[C@H](CSCC[C@H]([NH3+])C(=O)[O-])[C@@H](O)[C@H]1O.[H+]
Status: approved, chemically balanced.

Enzymes curated in Swiss-Prot (1 proteins, 1 organisms):
- Catharanthus roseus (Madagascar periwinkle) (Vinca rosea): NMT (W5U2K2; experimental; PMID:20956330, PMID:21802100)

Literature: PMID:21802100, PMID:24108213, PMID:20956330

Enzyme classification: EC 2.1.1.99, 3-hydroxy-16-methoxy-2,3-dihydrotabersonine N-methyltransferase
Gene Ontology function: GO:0030768 16-methoxy-2,3-dihydro-3-hydroxytabersonine N-methyltransferase activity
Cross-references: MetaCyc 2.1.1.99-RXN; KEGG R04013
Rhea entry RHEA:11336.
